Nr1i2: innate immunity interactions
Curated in InnateDB. Organism: Mus musculus.

- Chek1 physically associates with Nr1i2 (physical association). anti bait coimmunoprecipitation, fibroblast, embryonic fibroblast cell line, PMID 24356582
- Parp1 and Chek1 physically associate with Nr1i2 (physical association). anti bait coimmunoprecipitation, fibroblast, embryonic fibroblast cell line, PMID 24356582